Organism: Homo sapiens
Assembly: Hetero-51 mer

Components:
precursor messenger RNA (CHEBI:139356), 1 copy
PLRG1 (Pleiotropic regulator 1, UniProt O43660), 1 copy
DHX16 (Pre-mRNA-splicing factor ATP-dependent RNA helicase DHX16, UniProt O60231), 1 copy
AQR (RNA helicase aquarius, UniProt O60306), 1 copy
CDC40 (Pre-mRNA-processing factor 17, UniProt O60508), 1 copy
SF3B1 (Splicing factor 3B subunit 1, UniProt O75533), 1 copy
BCAS2 (Pre-mRNA-splicing factor SPF27, UniProt O75934), 1 copy
SYF2 (Pre-mRNA-splicing factor SYF2, UniProt O95926), 1 copy
SNRPB2 (U2 small nuclear ribonucleoprotein B'', UniProt P08579), 1 copy
SNRPA1 (U2 small nuclear ribonucleoprotein A', UniProt P09661), 1 copy
SNRPB (Small nuclear ribonucleoprotein-associated proteins B and B', UniProt P14678), 2 copies
BUD31 (Protein BUD31 homolog, UniProt P41223), 1 copy
SNRPE (Small nuclear ribonucleoprotein E, UniProt P62304), 1 copy
SNRPF (Small nuclear ribonucleoprotein F, UniProt P62306), 2 copies
SNRPG (Small nuclear ribonucleoprotein G, UniProt P62308), 2 copies
SNRPD1 (Small nuclear ribonucleoprotein Sm D1, UniProt P62314), 2 copies
SNRPD2 (Small nuclear ribonucleoprotein Sm D2, UniProt P62316), 2 copies
SNRPD3 (Small nuclear ribonucleoprotein Sm D3, UniProt P62318), 2 copies
SF3B2 (Splicing factor 3B subunit 2, UniProt Q13435), 1 copy
SNW1 (SNW domain-containing protein 1, UniProt Q13573), 1 copy
EFTUD2 (116 kDa U5 small nuclear ribonucleoprotein component, UniProt Q15029), 1 copy
SF3B3 (Splicing factor 3B subunit 3, UniProt Q15393), 1 copy
SF3B4 (Splicing factor 3B subunit 4, UniProt Q15427), 1 copy
PRPF8 (Pre-mRNA-processing-splicing factor 8, UniProt Q6P2Q9), 1 copy
PHF5A (PHD finger-like domain-containing protein 5A, UniProt Q7RTV0), 1 copy
PPIL4 (Peptidyl-prolyl cis-trans isomerase-like 4, UniProt Q8WUA2), 1 copy
SNRNP40 (U5 small nuclear ribonucleoprotein 40 kDa protein, UniProt Q96DI7), 1 copy
CDC5L (Cell division cycle 5-like protein, UniProt Q99459), 1 copy
SF3B5 (Splicing factor 3B subunit 5, UniProt Q9BWJ5), 1 copy
CRNKL1 (Crooked neck-like protein 1, UniProt Q9BZJ0), 1 copy
CWC22 (Pre-mRNA-splicing factor CWC22 homolog, UniProt Q9HCG8), 1 copy
XAB2 (Pre-mRNA-splicing factor SYF1, UniProt Q9HCS7), 1 copy
RBM22 (Pre-mRNA-splicing factor RBM22, UniProt Q9NW64), 1 copy
CWC15 (Spliceosome-associated protein CWC15 homolog, UniProt Q9P013), 1 copy
PRPF19 (Pre-mRNA-processing factor 19, UniProt Q9UMS4), 4 copies
PPIE (Peptidyl-prolyl cis-trans isomerase E, UniProt Q9UNP9), 1 copy
SRRM2 (Serine/arginine repetitive matrix protein 2, UniProt Q9UQ35), 1 copy
PPIL1 (Peptidyl-prolyl cis-trans isomerase-like 1, UniProt Q9Y3C6), 1 copy
RNA URS00006767A8_9606, 1 copy
RNA URS00006A1489_9606, 1 copy
RNA URS000075BAAE_9606, 1 copy

EC: 3.6.4.13, 5.2.1.8, 2.3.2.27
Rhea reactions: RHEA:13065, RHEA:16237
PDB structures: 8I0V
Evidence: physical interaction evidence used in manual assertion (ECO:0000353); emdb:EMD-35111
References: PMID 29361316, PMID 29360106, PMID 39068178, PMID 30315277, PMID 36526860, PMID 31476650, PMID 38658629

Complex: Major Spliceosomal Post-B-act complex
Complex Portal accession: CPX-26458
Also called: Late B-act spliceosome complex

Step-1 catalytically-activated B (B-act) spliceosome. The B to B-act to post-B-act transition involves at least six stages, pre-B-act, B-act-I, B-act-II, B-act-III, B-act-IV and post-B-act (this complex). The spliceosome executes pre-mRNA splicing through a highly dynamic series of compositional and conformational transitions encompassing assembly, activation, catalysis and disassembly of a highly dynamic structure, involving the binding and release of the small nuclear RNAs (snRNA) and protein factors which remove intronic sequence from pre-mRNA. Spliceosome stages are characterized as E, A, B and remodelling of the pre-catalytic spliceosome (B complex) into the activated spliceosome (B-act) and subsequently, the catalytically activated spliceosome (C complex) to carry out two RNA-catalysed transesterification reactions that lead to intron removal and splicing together of the flanking 5' and 3'-exons. B-act in humans bears little resemblance to the B complex. The B to B-act to C transitions involve extensive re-shuffling of spliceosome components; the B-act to C transition, propelled by the ATPase helicases is less dramatic compared to the B to B-act transition but involves a flux of considerably more proteins than the C to C* and P (post-catalytic spliceosome) to ILS (intron lariat spliceosome) transitions, which is driven by the ATPase/helicases DHX38 and DHX8, respectively.

Properties: U4 and U6 snRNP proteins (excepting U6 snRNA), including the LSM-RING proteins are lost or are under-represented (relative to the B complex) in B-act complexes. In contrast to the U2 snRNP, the U5 and U6 snRNPs remain largely unchanged in the five intermediates B-act-1 to post-B-act complexes. Activation of the B spliceosome (CPX-26429) is initiated by unwinding the U4/U6 duplex (CPX-26418) by the RNA helicase SNRNP200, destabilizing U4 snRNA, allowing U6 snRNP free to form short duplexes with U2 as well as U6 which together, coordinate the metal ions important for splicing catalysis. SNRNP200 driven remodelling, releases U4 snRNP and B-complex specific proteins and the recruitment of splicing factors, some IBC (CPX-8065) components, the NTC (CPX-5824) complex or specific components from it, following which, the B-act is subsequently remodelled by DHX16 (O60231) into the post-B-act complex.

Gene Ontology: U2-type catalytic step 1 spliceosome (GO:0071006); mRNA splicing, via spliceosome (GO:0000398); spliceosomal complex (GO:0005681)